Organism: Burkholderia mallei (strain ATCC 23344)

Sub-pathway: UDP from UMP (UMPK route)
Step 1 of 1: Uridylate kinase, gene pyrH (BMA1553), UniProt Q62JC6, EC 2.7.4.22
  UMP + ATP = UDP + ADP [RHEA:24400]
  Regulation: Inhibited by UTP.
  Location: Cytoplasm
  Evidence for the pathway: by sequence model

Sub-pathway: CTP from UDP
Step 2 of 2: CTP synthase, gene pyrG (BMA1691), UniProt Q62J08, EC 6.3.4.2
  UTP + L-glutamine + ATP + H2O = CTP + L-glutamate + ADP + phosphate + 2 H(+) [RHEA:26426]
  L-glutamine + H2O = L-glutamate + NH4(+) [RHEA:15889]
  UTP + NH4(+) + ATP = CTP + ADP + phosphate + 2 H(+) [RHEA:16597]
  Regulation: Allosterically activated by GTP, when glutamine is the substrate; GTP has no effect on the reaction when ammonia is the substrate. The allosteric effector GTP functions by stabilizing the protein conformation that binds the tetrahedral intermediate(s) formed during glutamine hydrolysis. Inhibited by the product CTP, via allosteric rather than competitive inhibition.
  Function: Catalyzes the ATP-dependent amination of UTP to CTP with either L-glutamine or ammonia as the source of nitrogen. Regulates intracellular CTP levels through interactions with the four ribonucleotide triphosphates.
  Evidence for the pathway: by sequence model

Pathway: CTP biosynthesis via de novo pathway (pyrimidine metabolism) in Burkholderia mallei (strain ATCC 23344).
